An enzyme

## Reaction
* 2-hydroxyethylphosphonate + O2 = hydroxymethylphosphonate + formate

## Reactions in KEGG
* 2-Hydroxyethylphosphonate + Oxygen <=> Hydroxymethylphosphonate + Formate (R08864)

## Substrates
* 2-hydroxyethylphosphonate; O2

## Products
* hydroxymethylphosphonate; formate

## Pathways
* Phosphonate and phosphinate metabolism (map00440)
* Biosynthesis of secondary metabolites (map01110)

The enzyme described above: 2-hydroxyethylphosphonate dioxygenase
EC 1.13.11.72
Class: Oxidoreductases > Acting on single donors with incorporation of molecular oxygen (oxygenases) > With incorporation of two atoms of oxygen
Systematic name: 2-hydroxyethylphosphonate:oxygen 1,2-oxidoreductase (hydroxymethylphosphonate-forming)
Also called: HEPD; phpD (gene name); 2-hydroxyethylphosphonate:O2 1,2-oxidoreductase (hydroxymethylphosphonate forming)

## Comment
* Requires non-heme-iron(II). Isolated from some bacteria including Streptomyces hygroscopicus and Streptomyces viridochromogenes. The pro-R hydrogen at C-2 of the ethyl group is retained by the formate ion. Any stereochemistry at C-1 of the ethyl group is lost. One atom from dioxygen is present in each product. Involved in phosphinothricin biosynthesis.

## Orthologs
* 2-hydroxyethylphosphonate dioxygenase (phpD, K12905)

## History
* EC 1.13.11.72 created 2012

## References
* Cicchillo RM et al. An unusual carbon-carbon bond cleavage reaction during phosphinothricin biosynthesis. Nature 459:871-4 (2009) PMID:19516340
* Whitteck JT et al. On the stereochemistry of 2-hydroxyethylphosphonate dioxygenase. J Am Chem Soc 133:4236-9 (2011) PMID:21381767
* Peck SC et al. Mechanism and substrate recognition of 2-hydroxyethylphosphonate dioxygenase. Biochemistry 50:6598-605 (2011) PMID:21711001
